CLEC4A
Organism: Homo sapiens
Protein name: C-type lectin domain family 4 member A

Ligands in cell-cell communication lists:
1. PSG7 (Pregnancy-specific beta-1-glycoprotein 7): listed by Cellinker (via LIANA), LIANA consensus, NicheNet v2
2. SDK2 (Protein sidekick-2): listed by Cellinker (via LIANA), NicheNet v2